Pathway: gluconeogenesis
Organism: Yersinia pseudotuberculosis serotype IB (strain PB1/+)

Class: Carbohydrate biosynthesis

Member: Fructose-1,6-bisphosphatase class 1, gene fbp (YPTS_0486), UniProt B2K2N1, EC 3.1.3.11
  beta-D-fructose 1,6-bisphosphate + H2O = beta-D-fructose 6-phosphate + phosphate [RHEA:11064]
  Cofactors: Mg(2+)
  Location: Cytoplasm
  Evidence for the pathway: by sequence model
Member: Phosphoenolpyruvate carboxykinase (ATP), gene pckA (YPTS_3958), UniProt B2K5U8, EC 4.1.1.49
  oxaloacetate + ATP = phosphoenolpyruvate + ADP + CO2 [RHEA:18617]
  Cofactors: Mn(2+)
  Location: Cytoplasm
  Evidence for the pathway: by sequence model
Member: Glucose-6-phosphate isomerase, gene pgi (YPTS_3835), UniProt B2K4Y6, EC 5.3.1.9
  alpha-D-glucose 6-phosphate = beta-D-fructose 6-phosphate [RHEA:11816]
  Location: Cytoplasm
  Function: Catalyzes the reversible isomerization of glucose-6-phosphate to fructose-6-phosphate.
  Evidence for the pathway: by sequence model
Member: Triosephosphate isomerase, gene tpiA (YPTS_0085), UniProt B2JZB1, EC 5.3.1.1
  D-glyceraldehyde 3-phosphate = dihydroxyacetone phosphate [RHEA:18585]
  Location: Cytoplasm
  Function: Involved in the gluconeogenesis. Catalyzes stereospecifically the conversion of dihydroxyacetone phosphate (DHAP) to D-glyceraldehyde-3-phosphate (G3P).
  Evidence for the pathway: by sequence model
